MNXR137203: Sterol-4-alpha-carboxylate 3-dehydrogenase, decarboxylating

Reaction: CO2 + intermediate-methylzymosterol-II = intermediate-methylzymosterol-I
Not balanced or not checked.
Compounds:
- CO2 (MNXM13; chebi:16526), CO2, charge 0, SMILES O=C=O
- intermediate-methylzymosterol-II (MNXM730542; seedM:cpd15213)
- intermediate-methylzymosterol-I (MNXM732412; seedM:cpd15212)

The same reaction in each source database:
- ModelSEED rxn12914 (Sterol-4-alpha-carboxylate 3-dehydrogenase, decarboxylating; ERG26_1): intermediate-methylzymosterol-I = CO2 + H+ + intermediate-methylzymosterol-II
